MNXR136036: fatty-acyl-ACP hydrolase

Reaction: Octadecynoyl-ACP + H2O = octadecynoic acid + ACP
Not balanced or not checked.
Compounds:
- Octadecynoyl-ACP (MNXM147243; seedM:cpd15271)
- H2O (WATER; mnx:WATER), H2O, charge 0, SMILES [H]O[H]
- octadecynoic acid (MNXM65318; chebi:36034)
- ACP (MNXM740696; seedM:cpd11493)
EC numbers: 3.1.2.14 (oleoyl-[acyl-carrier-protein] hydrolase)

The same reaction in each source database:
- ModelSEED rxn09454 (fatty-acyl-ACP hydrolase; FA182ACPH): H2O + Octadecynoyl-ACP = ACP + octadecynoate
